LNPK (KIAA1715)
Signalling relations curated in SPIKE. Organism: Homo sapiens.

Interacts with: CHMP1A (Y2H) [PMID 17145710, 17353931]